Reaction: (Z)-5-Oxohex-2-enedioate <-> CO2 + 2-Hydroxy-2,4-pentadienoate (SABIO-RK)